Reaction: GDP + beta-D-Man-(1->4)-beta-D-GlcA-(1->2)-alpha-D-Man-(1->3)-beta-D-Glc-(1->4)-alpha-D-Glc-di-trans,octa-cis-undecaprenyl diphosphate + H(+) = GDP-alpha-D-mannose + beta-D-GlcA-(1->2)-alpha-D-Man-(1->3)-beta-D-Glc-(1->4)-alpha-D-Glc-di-trans,octa-cis-undecaprenyl diphosphate
Mass and charge balanced.
Compounds:
- GDP (MNXM1103285; chebi:58189), C10H12N5O11P2, charge -3, SMILES NC1=NC2=C(N=CN2[C@@H]2O[C@H](COP(=O)([O-])OP(=O)([O-])[O-])[C@@H](O)[C@H]2O)C(=O)N1
- beta-D-Man-(1->4)-beta-D-GlcA-(1->2)-alpha-D-Man-(1->3)-beta-D-Glc-(1->4)-alpha-D-Glc-di-trans,octa-cis-undecaprenyl diphosphate (MNXM1371554; chebi:61230), C85H137O33P2, charge -3, SMILES CC(C)=CCC/C(C)=C/CC/C(C)=C/CC/C(C)=C\CC/C(C)=C\CC/C(C)=C\CC/C(C)=C\CC/C(C)=C\CC/C(C)=C\CC/C(C)=C\CC/C(C)=C\COP(=O)([O-])OP(=O)([O-])O[C@H]1O[C@H](CO)[C@@H](O[C@@H]2O[C@H](CO)[C@@H](O)[C@H](O[C@H]3O[C@H](CO)[C@@H](O)[C@H](O)[C@@H]3O[C@@H]3O[C@H](C(=O)[O-])[C@@H](O[C@@H]4O[C@H](CO)[C@@H](O)[C@H](O)[C@@H]4O)[C@H](O)[C@H]3O)[C@H]2O)[C@H](O)[C@H]1O
- H(+) (MNXM1; mnx:PROTON), H, charge 1, SMILES [H+]
- GDP-alpha-D-mannose (MNXM1104188; chebi:57527), C16H23N5O16P2, charge -2, SMILES NC1=NC2=C(N=CN2[C@@H]2O[C@H](COP(=O)([O-])OP(=O)([O-])O[C@H]3O[C@H](CO)[C@@H](O)[C@H](O)[C@@H]3O)[C@@H](O)[C@H]2O)C(=O)N1
- beta-D-GlcA-(1->2)-alpha-D-Man-(1->3)-beta-D-Glc-(1->4)-alpha-D-Glc-di-trans,octa-cis-undecaprenyl diphosphate (MNXM1371513; chebi:61227), C79H127O28P2, charge -3, SMILES CC(C)=CCC/C(C)=C/CC/C(C)=C/CC/C(C)=C\CC/C(C)=C\CC/C(C)=C\CC/C(C)=C\CC/C(C)=C\CC/C(C)=C\CC/C(C)=C\CC/C(C)=C\COP(=O)([O-])OP(=O)([O-])O[C@H]1O[C@H](CO)[C@@H](O[C@@H]2O[C@H](CO)[C@@H](O)[C@H](O[C@H]3O[C@H](CO)[C@@H](O)[C@H](O)[C@@H]3O[C@@H]3O[C@H](C(=O)[O-])[C@@H](O)[C@H](O)[C@H]3O)[C@H]2O)[C@H](O)[C@H]1O

The same reaction in each source database:
- Rhea: beta-D-GlcA-(1->2)-alpha-D-Man-(1->3)-beta-D-Glc-(1->4)-alpha-D-Glc-di-trans,octa-cis-undecaprenyl diphosphate + GDP-alpha-D-mannose = beta-D-Man-(1->4)-beta-D-GlcA-(1->2)-alpha-D-Man-(1->3)-beta-D-Glc-(1->4)-alpha-D-Glc-di-trans,octa-cis-undecaprenyl diphosphate + GDP + H(+)
- ModelSEED: GDP-mannose + D-GlcA-beta-(1->2)-D-Man-alpha-(1->3)-D-Glc-beta-(1->4)-D-Glc-alpha-1-diphospho-ditrans,octacis-undecaprenol = GDP + D-Man-beta-(1->4)-GlcA-beta-(1->2)-D-Man-alpha-(1->3)-D-Glc-beta-(1->4)-D-Glc-alpha-1-diphospho-ditrans,octacis-undecaprenol

Names: GDP-mannose:GlcA-beta-(1->2)-D-Man-alpha-(1->3)-D-Glc-beta-(1->4)-D-Glc-alpha-1-diphospho-ditrans,octacis-undecaprenol 4-beta-mannosyltransferase; R09734; GlcA-beta-(1->2)-D-Man-alpha-(1->3)-D-Glc-beta-(1->4)-D-Glc-alpha-1-diphospho-ditrans,octacis-undecaprenol 4-beta-mannosyltransferase
EC numbers: 2.4.1.251 (GlcA-beta-(1->2)-D-Man-alpha-(1->3)-D-Glc-beta-(1->4)-D-Glc-alpha-1-diphospho-ditrans,octacis-undecaprenol 4-beta-mannosyltransferase)
Source identifiers: Rhea 28306, ModelSEED rxn16582
MetaNetX MNXR198048
